Organism: Burkholderia ambifaria (strain MC40-6)

Sub-pathway: succinate from succinyl-CoA (ligase route)
Step 1 of 1: Succinate--CoA ligase [ADP-forming] subunit beta, gene sucC (BamMC406_2570), UniProt B1YVY6, EC 6.2.1.5
  succinyl-CoA + ADP + phosphate => succinate + ATP + CoA [RHEA:17661]
  succinyl-CoA + GDP + phosphate => GTP + succinate + CoA [RHEA:22120]
  Cofactors: Mg(2+)
  Evidence for the pathway: by sequence model

Pathway: tricarboxylic acid cycle (carbohydrate metabolism) in Burkholderia ambifaria (strain MC40-6).
